# beta-amyrin,[reduced NADPH---hemoprotein reductase]:oxygen oxidoreductase (maniladiol forming)
KEGG reaction R11975

## Equation
beta-Amyrin + [Reduced NADPH---hemoprotein reductase] + Oxygen <=> Maniladiol + [Oxidized NADPH---hemoprotein reductase] + H2O

## Compounds
* H2O (C00001, H2O)
* Oxygen (C00007, O2)
* [Reduced NADPH---hemoprotein reductase] (C03024)
* [Oxidized NADPH---hemoprotein reductase] (C03161)
* beta-Amyrin (C08616, C30H50O)
* Maniladiol (C21820, C30H50O2)

## Substrate-product pairs
* beta-Amyrin / Maniladiol (RC01218)

## Enzymes
* beta-amyrin 16beta-monooxygenase (EC 1.14.14.63)

## Cross-references
* RHEA: 55443
